MNXR184924: reaction in the MetaNetX namespace

Reaction: CPD-18867 (MNXM1101003) + (2E,6E)-farnesyl diphosphate (MNXM1363833) = diphosphate (MNXM11) + Bacterio-chlorophyll c (MNXM730208)
Not balanced or not checked.
Compounds:
- CPD-18867 (MNXM1101003; seedM:cpd36314), C34H33MgN4O4*3, charge -1, SMILES [*]CC1=C2C=C3C(CC([*])[*])=C(C)C4=CC5=C(C(C)O)C(C)=C6C(C)=C7[C@@H](C)[C@H](CCC(=O)[O-])C8=C9CC(=O)C1=C9N2[Mg](N56)(N78)~N43
- (2E,6E)-farnesyl diphosphate (MNXM1363833; chebi:175763), C15H25O7P2, charge -3, SMILES CC(C)=CCC/C(C)=C/CC/C(C)=C/COP(=O)([O-])OP(=O)([O-])[O-]
- diphosphate (MNXM11; chebi:33019), HO7P2, charge -3, SMILES [H]OP(=O)([O-])OP(=O)([O-])[O-]
- Bacterio-chlorophyll c (MNXM730208; seedM:cpd13357)

The same reaction in each source database:
- ModelSEED rxn43027: H+ + Farnesyldiphosphate + CPD-18867 = PPi + Bacterio-chlorophyll c
